# retinol dehydrogenase 14
KEGG ortholog K11162
Symbol: RDH14
EC: 1.1.1.-

Functional classification:
KEGG Orthology (KO) > Not Included in Pathway or Brite > Unclassified: metabolism > Enzymes with EC numbers

Genes in model organisms:
Homo sapiens (human): RDH14
Mus musculus (house mouse): Rdh14
Rattus norvegicus (rat): Rdh14
Danio rerio (zebrafish): rdh14b, rdh14a, si:dkey-174n20.1

References:
Belyaeva OV and Kedishvili NY. Human pancreas protein 2 (PAN2) has a retinal reductase activity and is ubiquitously expressed in human tissues. FEBS Lett 531:489-93 (2002) PMID:12435598
